Candidate Homo sapiens genes, from OCR of the figure and alias matching: SRA1, SOX9, CHERP, CYFIP1, SCAF1, MSR1, STATH, AFA1

Caption: (A) Retention of the interhemispheric nigrostriatal pathway in the striatal 6-OHDA lesioned non-dyskinetic rat which is lost in the medial forebrain bundle 6-OHDA lesioned dyskinetic rat (B). Similarly, retention of the interhemispheric nigrostriatal pathway in the non-dyskinetic hemiparkinsonian (lesioned by intracarotid MPTP) rhesus monkey (C) which is lost in the bilateral parkinsonian dyskinetic rhesus monkey (lesioned by systemic MPTP) (D). Black represents intact nigrostriatal pathway and gray represents degenerated nigrostriatal pathway
Paper: The interhemispheric connections of the striatum: implications for Parkinson’s disease and drug-induced dyskinesias. Christopher A. Lieu, et al. Brain Res Bull. ;87(1):1-9. PMC3246032, F1
Pathway figure: Retention of the interhemispheric nigrostriatal pathway in the striatal 6-OHDA lesioned non-dyskinetic rat which is lost in the medial forebrain bundle 6-OHDA lesioned dyskinetic rat (B)
